Ortholog: p-toluenesulfonate methyl-monooxygenase reductase component TsaB
KEGG ortholog K15769
Symbol: tsaB
EC: 1.5.1.-

[Reactions catalysed]
Toluene-4-sulfonate + Oxygen + NADH + H+ <=> 4-Sulfobenzyl alcohol + NAD+ + H2O (R05281)

[Pathways]
Toluene degradation (map00623)
Microbial metabolism in diverse environments (map01120)
Degradation of aromatic compounds (map01220)

[References]
Junker F et al. Characterization of the p-toluenesulfonate operon tsaMBCD and tsaR in Comamonas testosteroni T-2. J Bacteriol 179:919-27 (1997) PMID:9006050
Tralau T et al. Map of the IncP1beta plasmid pTSA encoding the widespread genes (tsa) for p-toluenesulfonate degradation in Comamonas testosteroni T-2. Appl Environ Microbiol 67:1508-16 (2001) doi:10.1128/AEM.67.4.1508-1516.2001
